Organism: Methylorubrum populi (strain ATCC BAA-705 / NCIMB 13946 / BJ001) (Methylobacterium populi)

Member: Light-independent protochlorophyllide reductase iron-sulfur ATP-binding protein, gene bchL (Mpop_5358), UniProt B1ZBP2, EC 1.3.7.7
  chlorophyllide a + oxidized 2[4Fe-4S]-[ferredoxin] + 2 ADP + 2 phosphate = protochlorophyllide a + reduced 2[4Fe-4S]-[ferredoxin] + 2 ATP + 2 H2O [RHEA:28202]
  Cofactors: [4Fe-4S] cluster
  Function: Component of the dark-operative protochlorophyllide reductase (DPOR) that uses Mg-ATP and reduced ferredoxin to reduce ring D of protochlorophyllide (Pchlide) to form chlorophyllide a (Chlide). This reaction is light-independent. The L component serves as a unique electron donor to the NB-component of the complex, and binds Mg-ATP.
  Evidence for the pathway: by sequence model

Pathway: bacteriochlorophyll biosynthesis (light-independent) (porphyrin-containing compound metabolism) in Methylorubrum populi (strain ATCC BAA-705 / NCIMB 13946 / BJ001) (Methylobacterium populi).
